Reaction class: C1z-C8y:C1b-*:C2b+C2x+C8y-C2b+C8x+C8y; N2x-N4x:*-*:C2x+C8y-C8x+C8y
KEGG reaction class RC03526 (atom-type changes at the reaction centre, the different atoms and the matched atoms)

## Substrate-product pairs
  3-Geranyl-3-[(Z)-2-isocyanoethenyl]-1H-indole / 3-[(Z)-2-Isocyanoethenyl]-1H-indole

## Reactions
  Geranyl diphosphate + 3-[(Z)-2-Isocyanoethenyl]-1H-indole <=> 3-Geranyl-3-[(Z)-2-isocyanoethenyl]-1H-indole + Diphosphate (R12089)
